RPL18: innate immunity interactions
Curated in InnateDB. Organism: Homo sapiens.

EED interacts with RPL18 (physical association). anti bait coimmunoprecipitation, epithelial cell, prostate gland, PMID 24457600; affinity chromatography technology, PMID 24457600